Organism: Desulfotalea psychrophila (strain LSv54 / DSM 12343)

Sub-pathway: 5-aminolevulinate from L-glutamyl-tRNA(Glu)
Step 1 of 2: Glutamyl-tRNA reductase, gene hemA (DP3079), UniProt Q6AIM2, EC 1.2.1.70
  (S)-4-amino-5-oxopentanoate + tRNA(Glu) + NADP(+) = L-glutamyl-tRNA(Glu) + NADPH + H(+) [RHEA:12344]
  Function: Catalyzes the NADPH-dependent reduction of glutamyl-tRNA(Glu) to glutamate 1-semialdehyde (GSA).
  Evidence for the pathway: by sequence model
Step 2 of 2: Glutamate-1-semialdehyde 2,1-aminomutase, gene hemL (DP0812), UniProt Q6AQ32, EC 5.4.3.8
  (S)-4-amino-5-oxopentanoate = 5-aminolevulinate [RHEA:14265]
  Cofactors: pyridoxal 5'-phosphate
  Location: Cytoplasm
  Evidence for the pathway: by sequence model

Sub-pathway: coproporphyrinogen-III from 5-aminolevulinate
Step 4 of 4: Uroporphyrinogen decarboxylase, gene hemE (DP1280), UniProt Q6ANR5, EC 4.1.1.37
  uroporphyrinogen III + 4 H(+) = coproporphyrinogen III + 4 CO2 [RHEA:19865]
  Location: Cytoplasm
  Function: Catalyzes the decarboxylation of four acetate groups of uroporphyrinogen-III to yield coproporphyrinogen-III.
  Evidence for the pathway: by sequence model

Pathway: protoporphyrin-IX biosynthesis (porphyrin-containing compound metabolism) in Desulfotalea psychrophila (strain LSv54 / DSM 12343).
